Equation: an alkanesulfonate + FMNH2 + O2 = an aldehyde + FMN + sulfite + H2O + 2 H(+)
Participants:
- an alkanesulfonate [alkanesulfonate oxoanion]: CHEBI:134249; formula CH2O3SR, charge -1; SMILES *CS(=O)(=O)[O-]
- FMNH2 [FMNH2(2−)]: CHEBI:57618; formula C17H21N4O9P, charge -2; SMILES Cc1cc2c(cc1C)N(C[C@H](O)[C@H](O)[C@H](O)COP(=O)([O-])[O-])c1[nH]c(=O)[nH]c(=O)c1N2
- O2 [dioxygen]: CHEBI:15379; formula O2, charge 0; SMILES O=O
- an aldehyde [aldehyde]: CHEBI:17478; formula CHOR, charge 0; SMILES *C=O
- FMN [FMN(3−)]: CHEBI:58210; formula C17H18N4O9P, charge -3; SMILES Cc1cc2nc3c(=O)[n-]c(=O)nc-3n(C[C@H](O)[C@H](O)[C@H](O)COP(=O)([O-])[O-])c2cc1C
- sulfite: CHEBI:17359; formula O3S, charge -2; SMILES O=S([O-])[O-]
- H2O [water]: CHEBI:15377; formula H2O, charge 0; SMILES O
- 2 x H(+) [hydron]: CHEBI:15378; formula H, charge 1; SMILES [H+]
Reaction SMILES (left to right): *CS(=O)(=O)[O-].CC1=C(C)C=C2C(=C1)NC1=C(NC(=O)NC1=O)N2C[C@H](O)[C@H](O)[C@H](O)COP(=O)([O-])[O-].O=O>>*C([H])=O.CC1=C(C)C=C2C(=C1)/N=C1/C(=O)[N-]C(=O)N=C1N2C[C@H](O)[C@H](O)[C@H](O)COP(=O)([O-])[O-].O=S([O-])[O-].[H]O[H].[H+].[H+]
Status: approved, chemically balanced.
General form of 3 reaction(s):
- methanesulfonate + FMNH2 + O2 = FMN + sulfite + formaldehyde + H2O + 2 H(+) (RHEA:29307)
- 2-hydroxyethane-1-sulfonate + FMNH2 + O2 = glycolaldehyde + FMN + sulfite + H2O + 2 H(+) (RHEA:29715)
- ethane-1-sulfonate + FMNH2 + O2 = acetaldehyde + FMN + sulfite + H2O + 2 H(+) (RHEA:29727)

Enzymes curated in Swiss-Prot (82 proteins, 80 organisms):
- Escherichia coli (strain K12): ssuD (P80645; physiological direction left-to-right; experimental; PMID:10480865)
- Agrobacterium fabrum (strain C58 / ATCC 33970) (Agrobacterium tumefaciens (strain C58)): ssuD (Q8UAE8; by sequence model)
- Azotobacter vinelandii (strain DJ / ATCC BAA-1303): ssuD (C1DN48; by sequence model)
- Bacillus licheniformis (strain ATCC 14580 / DSM 13 / JCM 2505 / CCUG 7422 / NBRC 12200 / NCIMB 9375 / NCTC 10341 / NRRL NRS-1264 / Gibson 46): ssuD (Q65M61; by sequence model)
- Bacillus subtilis (strain 168): ssuD (P40402)
- Bacillus velezensis (strain DSM 23117 / BGSC 10A6 / LMG 26770 / FZB42) (Bacillus amyloliquefaciens subsp. plantarum): ssuD (A7Z2Q3; by sequence model)
- Bradyrhizobium diazoefficiens (strain JCM 10833 / BCRC 13528 / IAM 13628 / NBRC 14792 / USDA 110): ssuD (Q89ER2; by sequence model)
- Burkholderia pseudomallei (strain 1710b): ssuD (Q3JSR8; by sequence model)
- Burkholderia thailandensis (strain ATCC 700388 / DSM 13276 / CCUG 48851 / CIP 106301 / E264): ssuD (Q2SVM8; by sequence model)
- Buttiauxella sp. (strain PNBS): ssuD (Q9KHR3; by sequence model)
- Citrobacter koseri (strain ATCC BAA-895 / CDC 4225-83 / SGSC4696): ssuD (A8AID7; by sequence model)
- Cronobacter sakazakii (strain ATCC BAA-894) (Enterobacter sakazakii): ssuD (A7MEW3; by sequence model)
- Cupriavidus metallidurans (strain ATCC 43123 / DSM 2839 / NBRC 102507 / CH34) (Ralstonia metallidurans): ssuD (Q1LNM2; by sequence model)
- Cupriavidus necator (strain ATCC 17699 / DSM 428 / KCTC 22496 / NCIMB 10442 / H16 / Stanier 337) (Ralstonia eutropha): ssuD (Q0K9I0; by sequence model)
- Cupriavidus pinatubonensis (strain JMP 134 / LMG 1197) (Cupriavidus necator (strain JMP 134)): ssuD (Q46ZU3; by sequence model)
- Cupriavidus taiwanensis (strain DSM 17343 / BCRC 17206 / CCUG 44338 / CIP 107171 / LMG 19424 / R1) (Ralstonia taiwanensis (strain LMG 19424)): ssuD (B3R2K7; by sequence model)
- Delftia acidovorans (strain DSM 14801 / SPH-1): ssuD (A9C3F6; by sequence model)
- Ectopseudomonas mendocina (strain ymp) (Pseudomonas mendocina): ssuD (A4Y0F3; by sequence model)
- Enterobacter sp. (strain 638): ssuD (A4W8V4; by sequence model)
- Erwinia pyrifoliae (strain DSM 12163 / CIP 106111 / Ep16/96): ssuD (D2TDP0; by sequence model)
- Erwinia tasmaniensis (strain DSM 17950 / CFBP 7177 / CIP 109463 / NCPPB 4357 / Et1/99): ssuD (B2VC88; by sequence model)
- Escherichia coli (strain 55989 / EAEC): ssuD (B7LE35; by sequence model)
- Escherichia coli (strain ATCC 8739 / DSM 1576 / NBRC 3972 / NCIMB 8545 / WDCM 00012 / Crooks): ssuD (B1IVZ6; by sequence model)
- Escherichia coli (strain K12 / DH10B): ssuD (B1X8N9; by sequence model)
- Escherichia coli (strain K12 / MC4100 / BW2952): ssuD (C4ZQ61; by sequence model)
- Escherichia coli (strain SE11): ssuD (B6I909; by sequence model)
- Escherichia coli (strain SMS-3-5 / SECEC): ssuD (B1LJS7; by sequence model)
- Escherichia coli (strain UTI89 / UPEC): ssuD (Q1RDS2; by sequence model)
- Escherichia coli O127:H6 (strain E2348/69 / EPEC): ssuD (B7UN21; by sequence model)
- Escherichia coli O139:H28 (strain E24377A / ETEC): ssuD (A7ZK27; by sequence model)
- Escherichia coli O157:H7: ssuD (Q8XDD9; by sequence model)
- Escherichia coli O157:H7 (strain EC4115 / EHEC): ssuD (B5YT69; by sequence model)
- Escherichia coli O17:K52:H18 (strain UMN026 / ExPEC): ssuD (B7N3A4; by sequence model)
- Escherichia coli O1:K1 / APEC: ssuD (A1A9L2; by sequence model)
- Escherichia coli O45:K1 (strain S88 / ExPEC): ssuD (B7MHP4; by sequence model)
- Escherichia coli O6:H1 (strain CFT073 / ATCC 700928 / UPEC): ssuD (Q8FJ93; by sequence model)
- Escherichia coli O6:K15:H31 (strain 536 / UPEC): ssuD (Q0TJB9; by sequence model)
- Escherichia coli O7:K1 (strain IAI39 / ExPEC): ssuD (B7NM39; by sequence model)
- Escherichia coli O8 (strain IAI1): ssuD (B7M864; by sequence model)
- Escherichia coli O81 (strain ED1a): ssuD (B7MS53; by sequence model)
- Escherichia coli O9:H4 (strain HS): ssuD (A7ZYN8; by sequence model)
- Escherichia fergusonii (strain ATCC 35469 / DSM 13698 / CCUG 18766 / IAM 14443 / JCM 21226 / LMG 7866 / NBRC 102419 / NCTC 12128 / CDC 0568-73): ssuD (B7LNV2; by sequence model)
- Mesorhizobium japonicum (strain LMG 29417 / CECT 9101 / MAFF 303099) (Mesorhizobium loti (strain MAFF 303099)): ssuD1 (Q98CB9); ssuD2 (Q98DT4)
- Methylorubrum extorquens (strain CM4 / NCIMB 13688) (Methylobacterium extorquens): ssuD (B7KX11; by sequence model)
- Paraburkholderia phymatum (strain DSM 17167 / CIP 108236 / LMG 21445 / STM815) (Burkholderia phymatum): ssuD (B2JKA8; by sequence model)
- Paraburkholderia phytofirmans (strain DSM 17436 / LMG 22146 / PsJN) (Burkholderia phytofirmans): ssuD (B2T3J1; by sequence model)
- Paracidovorax citrulli (strain AAC00-1) (Acidovorax citrulli): ssuD (A1TRM3; by sequence model)
- Pectobacterium atrosepticum (strain SCRI 1043 / ATCC BAA-672) (Erwinia carotovora subsp. atroseptica): ssuD (Q6CYU4; by sequence model)
- Pectobacterium carotovorum subsp. carotovorum (strain PC1): ssuD (C6DGK1; by sequence model)
- Polaromonas naphthalenivorans (strain CJ2): ssuD (A1VPZ7; by sequence model)
- Pseudomonas aeruginosa (strain ATCC 15692 / DSM 22644 / CIP 104116 / JCM 14847 / LMG 12228 / 1C / PRS 101 / PAO1): ssuD (Q9HYG2); msuD (Q9I1C2)
- Pseudomonas entomophila (strain DSM 28517 / CCUG 61470 / CECT 7985 / L48): ssuD (Q1IGL6; by sequence model)
- Pseudomonas putida (Arthrobacter siderocapsulatus): ssuD (O85764)
- Pseudomonas putida (strain ATCC 47054 / DSM 6125 / CFBP 8728 / NCIMB 11950 / KT2440): ssuD (Q88R95; by sequence model)
- Pseudomonas putida (strain ATCC 700007 / DSM 6899 / JCM 31910 / BCRC 17059 / LMG 24140 / F1): ssuD (A5VX17; by sequence model)
- Pseudomonas putida (strain GB-1): ssuD (B0KH56; by sequence model)
- Pseudomonas putida (strain W619): ssuD (B1JEV9; by sequence model)
- Pseudomonas savastanoi pv. phaseolicola (strain 1448A / Race 6) (Pseudomonas syringae pv. phaseolicola (strain 1448A / Race 6)): ssuD (Q48H03; by sequence model)
- Pseudomonas sp: ssuD (Q9KHS2; by sequence model)
- Pseudomonas syringae pv. syringae (strain B728a): ssuD (Q4ZRE3; by sequence model)
- Pseudomonas syringae pv. tomato (strain ATCC BAA-871 / DC3000): ssuD (Q87ZG3; by sequence model)
- Ralstonia nicotianae (strain ATCC BAA-1114 / GMI1000) (Ralstonia solanacearum): ssuD (Q8XZQ6; by sequence model)
- Ralstonia pickettii (strain 12J): ssuD (B2UAU3; by sequence model)
- Rhizobium etli (strain CIAT 652): ssuD (B3Q1C3; by sequence model)
- Rhodopseudomonas palustris (strain ATCC BAA-98 / CGA009): ssuD (Q6N6K3; by sequence model)
- Rhodopseudomonas palustris (strain TIE-1): ssuD (B3QIN8; by sequence model)
- Serratia proteamaculans (strain 568): ssuD (A8GCK1; by sequence model)
- Shigella flexneri: ssuD (P59189; by sequence model)
- Shigella flexneri serotype 5b (strain 8401): ssuD (Q0T6A4; by sequence model)
- Sorangium cellulosum (strain So ce56) (Polyangium cellulosum (strain So ce56)): ssuD (A9FK50; by sequence model)
- Variovorax paradoxus (strain S110): ssuD (C5CNW9; by sequence model)
- Xanthomonas citri pv. citri (strain 306): ssuD (Q8PP38; by sequence model)
- Yersinia pestis: ssuD (Q8ZB04; by sequence model)
- Yersinia pestis (strain Pestoides F): ssuD (A4TH89; by sequence model)
- Yersinia pestis bv. Antiqua (strain Antiqua): ssuD (Q1C1S2; by sequence model)
- Yersinia pestis bv. Antiqua (strain Nepal516): ssuD (Q1CDQ8; by sequence model)
- Yersinia pseudotuberculosis serotype I (strain IP32953): ssuD (Q665B4; by sequence model)
- Yersinia pseudotuberculosis serotype IB (strain PB1/+): ssuD (B2K4U5; by sequence model)
- Yersinia pseudotuberculosis serotype O:1b (strain IP 31758): ssuD (A7FDL9; by sequence model)
- Yersinia pseudotuberculosis serotype O:3 (strain YPIII): ssuD (B1JKC0; by sequence model)

Literature: PMID:10480865, PMID:12445781

Enzyme classification: EC 1.14.14.5, alkanesulfonate monooxygenase
Gene Ontology function: GO:0008726 alkanesulfonate monooxygenase activity
Cross-references: EcoCyc RXN0-280; MetaCyc RXN0-280; KEGG R07210
Rhea entry RHEA:23064.
